# non-small cell squamous cell lung carcinoma

Organism: Homo sapiens
Source: PhosphoSitePlus disease-associated sites

Proteins with increased modification (2):
- DPYSL2 (dihydropyrimidinase like 2): S522-p increased (CRMP2A is present within the nucleus in cancer cells); PMID 26555036
- EGFR (epidermal growth factor receptor): Y869-p increased; PMID 16505275

Proteins with decreased modification (1):
- PRKAA1 (protein kinase AMP-activated catalytic subunit alpha 1): T183-p decreased; PMID 25679763
